Reactions with no subsystem in a member of a kefir microbial community (part 1 of 8)
Subsystem of Blasche2021 - Metabolic cooperation and spatiotemporal niche partitioning in a kefir microbial community (BioModels MODEL2204300001), a genome-scale metabolic model of a member of a kefir microbial community. It holds 1102 reactions and 542 genes.

- 2',3'-Cyclic UMP + H2O -> 3'-UMP + H+ in the periplasm. 2',3'-cyclic-nucleotide phosphodiesterase (UMP) (periplasm) (EC 3.1.4.16), encoded by G_PROKKA_01777.
- 3'-UMP + H2O -> Phosphate + Uridine in the periplasm. 3'-nucleotidase (UMP) (periplasm) (EC 3.1.3.6), encoded by G_PROKKA_01777.
- 2',3'-Cyclic CMP + H2O -> 3'-cmp + H+ in the periplasm. 2',3'-cyclic-nucleotide phosphodiesterase (CMP) (periplasm) (EC 3.1.4.16), encoded by G_PROKKA_01777.
- 3'-cmp + H2O -> Cytidine + Phosphate in the periplasm. 3'-nucleotidase (CMP) (periplasm) (EC 3.1.3.6), encoded by G_PROKKA_01777.
- 2',3'-Cyclic AMP + H2O -> 3'-AMP + H+ in the periplasm. 2',3'-cyclic-nucleotide phosphodiesterase (AMP) (periplasm) (EC 3.1.4.16), encoded by G_PROKKA_01777.
- 3'-AMP + H2O -> Adenosine + Phosphate in the periplasm. 3'-nucleotidase (AMP) (periplasm) (EC 3.1.3.6), encoded by G_PROKKA_01777.
- 2',3'-Cyclic GMP + H2O -> 3'-GMP + H+ in the periplasm. 2',3'-cyclic-nucleotide phosphodiesterase (GMP) (periplasm) (EC 3.1.4.16), encoded by G_PROKKA_01777.
- 3'-GMP + H2O -> Guanosine + Phosphate in the periplasm. 3'-nucleotidase (GMP) (periplasm) (EC 3.1.3.6), encoded by G_PROKKA_01777.
- H+ + NADH + O2 + 3 Hydroxyphenylacetic acid -> H2O + NAD+ + 3-4-Dihydroxyphenylacetate in the cytosol. HPA monooxygenase (EC 1.14.14.9), no gene assigned.
- O2 + 3-4-Dihydroxyphenylacetate -> H+ + 2-Hydroxy-5-carboxymethylmuconate-Semialdehyde in the cytosol. 3 4 dihydroxyphenylacetate 2 3 dioxygenase (EC 1.13.11.15), no gene assigned.
- H2O + NAD+ + 2-Hydroxy-5-carboxymethylmuconate-Semialdehyde -> 2 H+ + NADH + 5-Carboxymethyl-2-hydroxymuconate in the cytosol. 4 carboxy 2 hydroxymuconate 6 semialdehyde dehydrogenase (EC 1.2.1.60), no gene assigned.
- 5-Carboxymethyl-2-hydroxymuconate -> 5-Carboxy-2-oxohept-3-enedioate in the cytosol. 5 carboxymethyl 2 hydroxymuconate delta isomerase (EC 5.3.3.10), no gene assigned.
- H+ + 5-Carboxy-2-oxohept-3-enedioate -> CO2 + 2-Hydroxyhepta-2-4-dienedioate in the cytosol. 5 carboxy 2 oxohept 3 enedioate decarboxylation, encoded by G_PROKKA_01175.
- H2O + 2-Hydroxyhepta-2-4-dienedioate -> 4-Hydroxy-2-ketopimelate in the cytosol. 2hh24dd hydratase, no gene assigned.
- 4-Hydroxy-2-ketopimelate -> Pyruvate + Succinic semialdehyde in the cytosol. 4h2kpi Lyase (EC 4.1.2.52), no gene assigned.
- 2-Oxobutanoate + H+ + Pyruvate -> (S)-2-Aceto-2-hydroxybutanoate + CO2 in the cytosol. 2-aceto-2-hydroxybutanoate synthase (EC 2.2.1.6), encoded by G_PROKKA_00048 or (G_PROKKA_00048 and G_PROKKA_00049).
- (S)-2-Aceto-2-hydroxybutanoate + H+ + NADPH <-> (R)-2,3-Dihydroxy-3-methylpentanoate + NADP+ in the cytosol. Ketol-acid reductoisomerase (2-Acetolactate) (EC 1.1.1.86), encoded by G_PROKKA_00050.
- (R)-2,3-Dihydroxy-3-methylpentanoate -> (S)-3-Methyl-2-oxopentanoate + H2O in the cytosol. Dihydroxy-acid dehydratase (2,3-dihydroxy-3-methylpentanoate) (EC 4.2.1.9), encoded by G_PROKKA_00420.
- 2-Oxoglutarate + L-Isoleucine <-> (S)-3-Methyl-2-oxopentanoate + L-Glutamate in the cytosol. Isoleucine transaminase (EC 2.6.1.42), encoded by G_PROKKA_00705.
- L-Glutamate + 2 Oxoadipate <-> 2-Oxoglutarate + L 2 Aminoadipate in the cytosol. 2 aminoadipate transaminase (EC 2.6.1.39), no gene assigned.
- 4-Aminobutanoate + 2-Oxoglutarate -> L-Glutamate + Succinic semialdehyde in the cytosol. 4-aminobutyrate transaminase (EC 2.6.1.19), encoded by G_PROKKA_00320.
- Acetyl-CoA + L-Glutamate -> N-Acetyl-L-glutamate + CoA + H+ in the cytosol. N-acetylglutamate synthase (EC 2.3.1.1), encoded by G_PROKKA_00013 or G_PROKKA_01407.
- N-Acetyl-L-glutamate + ATP -> N-Acetyl-L-glutamyl 5-phosphate + ADP in the cytosol. Acetylglutamate kinase (EC 2.7.2.8), encoded by G_PROKKA_01318.
- N-Acetyl-L-glutamate 5-semialdehyde + NADP+ + Phosphate <-> N-Acetyl-L-glutamyl 5-phosphate + H+ + NADPH in the cytosol. N-acetyl-g-glutamyl-phosphate reductase (EC 1.2.1.38), encoded by G_PROKKA_00447.
- N2-Acetyl-L-ornithine + L-Glutamate <-> N-Acetyl-L-glutamate + Ornithine in the cytosol. Ornithine transacetylase (EC 2.3.1.35), encoded by G_PROKKA_00013.
- Carbamoyl phosphate + Ornithine <-> L-Citrulline + H+ + Phosphate in the cytosol. Ornithine carbamoyltransferase (EC 2.1.3.3), encoded by G_PROKKA_00492.
- L-Aspartate + ATP + L-Citrulline -> AMP + N(omega)-(L-Arginino)succinate + H+ + Diphosphate in the cytosol. Argininosuccinate synthase (EC 6.3.4.5), encoded by G_PROKKA_00598.
- N(omega)-(L-Arginino)succinate <-> L-Arginine + Fumarate in the cytosol. Argininosuccinate lyase (EC 4.3.2.1), encoded by G_PROKKA_00598 or G_PROKKA_01594.
- L-Arginine + Succinyl-CoA -> CoA + H+ + N2-Succinyl-L-arginine in the cytosol. Arginine succinyltransferase (EC 2.3.1.109), no gene assigned.
- 2 H+ + 2 H2O + N2-Succinyl-L-arginine -> CO2 + 2 Ammonium + N2-Succinyl-L-ornithine in the cytosol. Succinylarginine dihydrolase (EC 3.5.3.23), encoded by G_PROKKA_00320.
- 2-Oxoglutarate + N2-Succinyl-L-ornithine -> L-Glutamate + N2-Succinyl-L-glutamate 5-semialdehyde in the cytosol. Succinylornithine transaminase (EC 2.6.1.81), encoded by G_PROKKA_00320.
- N2-Acetyl-L-ornithine + 2-Oxoglutarate <-> N-Acetyl-L-glutamate 5-semialdehyde + L-Glutamate in the cytosol. Acetylornithine transaminase (EC 2.6.1.11), encoded by G_PROKKA_00320.
- N-Acetyl-L-glutamate 5-semialdehyde + H2O -> Acetate + L-Glutamate 5-semialdehyde in the cytosol. N-acetylornithine deacetylase, encoded by G_PROKKA_02097.
- Acetate + ATP <-> Acetyl phosphate + ADP in the cytosol. Acetate kinase (EC 2.7.2.15), encoded by G_PROKKA_01223 or G_PROKKA_01970.
- Acetyl-CoA + Phosphate <-> Acetyl phosphate + CoA in the cytosol. Phosphotransacetylase (EC 2.3.1.8), encoded by G_PROKKA_01224 or G_PROKKA_01971.
- Acetate + ATP + CoA -> Acetyl-CoA + AMP + Diphosphate in the cytosol. Acetyl-CoA synthetase (EC 6.2.1.1), encoded by G_PROKKA_01632.
- 2 Acetyl-CoA <-> Acetoacetyl-CoA + CoA in the cytosol. Acetyl-CoA C-acetyltransferase (EC 2.3.1.9), encoded by G_PROKKA_00311 or G_PROKKA_00946 or G_PROKKA_00952 or G_PROKKA_01923.
- Acetoacetyl-CoA + H+ + NADH <-> (S)-3-Hydroxybutanoyl-CoA + NAD+ in the cytosol. 3-hydroxyacyl-CoA dehydrogenase (acetoacetyl-CoA) (EC 1.1.1.35), encoded by G_PROKKA_01944.
- (S)-3-Hydroxybutanoyl-CoA <-> Crotonoyl-CoA + H2O in the cytosol. 3-hydroxyacyl-CoA dehydratase (3-hydroxybutanoyl-CoA) (EC 4.2.1.55), encoded by G_PROKKA_00006 or G_PROKKA_00945 or G_PROKKA_01171 or G_PROKKA_01944.
- Crotonoyl-CoA + H+ + NADH -> Butanoyl-CoA + NAD+ in the cytosol. Acyl-CoA dehydrogenase (butanoyl-CoA) (EC 1.3.99.2), encoded by G_PROKKA_00005 or G_PROKKA_01931 or G_PROKKA_01932.
- Acetyl-CoA + Butanoyl-CoA <-> 3-Oxohexanoyl-CoA + CoA in the cytosol. Acetyl-CoA C-acyltransferase (butanoyl-CoA) (r) (EC 2.3.1.9), encoded by G_PROKKA_00311 or G_PROKKA_00946 or G_PROKKA_00952 or G_PROKKA_01923.
- 3-Oxohexanoyl-CoA + H+ + NADH <-> (S)-3-Hydroxyhexanoyl-CoA + NAD+ in the cytosol. 3-hydroxyacyl-CoA dehydrogenase (3-oxohexanoyl-CoA) (EC 1.1.1.35), encoded by G_PROKKA_01944.
- (S)-3-Hydroxyhexanoyl-CoA <-> H2O + Trans-Hex-2-enoyl-CoA in the cytosol. 3-hydroxyacyl-CoA dehydratase (3-hydroxyhexanoyl-CoA) (EC 4.2.1.74), encoded by G_PROKKA_00006 or G_PROKKA_00945 or G_PROKKA_01171 or G_PROKKA_01944.
- H+ + Trans-Hex-2-enoyl-CoA + NADH -> Hexanoyl-CoA (n-C6:0CoA) + NAD+ in the cytosol. Acyl-CoA dehydrogenase (hexanoyl-CoA) (EC 1.3.1.44), encoded by G_PROKKA_00005 or G_PROKKA_01931.
- Acetyl-CoA + Hexanoyl-CoA (n-C6:0CoA) <-> 3-Oxooctanoyl-CoA + CoA in the cytosol. Acetyl-CoA C-acyltransferase (hexanoyl-CoA) (r) (EC 2.3.1.9), encoded by G_PROKKA_00311 or G_PROKKA_00946 or G_PROKKA_00952 or G_PROKKA_01923.
- 3-Oxooctanoyl-CoA + H+ + NADH <-> (S)-3-Hydroxyoctanoyl-CoA + NAD+ in the cytosol. 3-hydroxyacyl-CoA dehydrogenase (3-oxooctanoyl-CoA) (EC 1.1.1.35), encoded by G_PROKKA_01944.
- (S)-3-Hydroxyoctanoyl-CoA <-> H2O + Trans-Oct-2-enoyl-CoA in the cytosol. 3-hydroxyacyl-CoA dehydratase (3-hydroxyoctanoyl-CoA) (EC 4.2.1.74), encoded by G_PROKKA_00006 or G_PROKKA_00945 or G_PROKKA_01171 or G_PROKKA_01944.
- FAD + Octanoyl-CoA (n-C8:0CoA) <-> FADH2 + Trans-Oct-2-enoyl-CoA in the cytosol. Acyl-CoA dehydrogenase (octanoyl-CoA) (EC 1.3.99.3), encoded by G_PROKKA_00005 or G_PROKKA_00764.
- (S)-3-Hydroxyoctanoyl-CoA + NAD+ -> 3-Oxooctanoyl-CoA + H+ + NADH in the cytosol. 3-hydroxyacyl-CoA dehydrogenase (3-oxooctanoyl-CoA) (EC 1.1.1.35), encoded by G_PROKKA_00455 or G_PROKKA_00945 or G_PROKKA_01855 or G_PROKKA_01944.
- 3-Oxooctanoyl-CoA + CoA -> Acetyl-CoA + Hexanoyl-CoA (n-C6:0CoA) in the cytosol. 3-ketoacyl-CoA thiolase (EC 2.3.1.9), encoded by G_PROKKA_00311 or G_PROKKA_00946.
- Acetyl-CoA + Octanoyl-CoA (n-C8:0CoA) <-> 3-Oxodecanoyl-CoA + CoA in the cytosol. Acetyl-CoA C-acyltransferase (octanoyl-CoA) (r) (EC 2.3.1.9), encoded by G_PROKKA_00311 or G_PROKKA_00946 or G_PROKKA_00952 or G_PROKKA_01923.
- 3-Oxodecanoyl-CoA + H+ + NADH <-> (S)-3-Hydroxydecanoyl-CoA + NAD+ in the cytosol. 3-hydroxyacyl-CoA dehydrogenase (3-oxodecanoyl-CoA) (EC 1.1.1.35), encoded by G_PROKKA_01944.
- (S)-3-Hydroxydecanoyl-CoA <-> Trans-Dec-2-enoyl-CoA + H2O in the cytosol. 3-hydroxyacyl-CoA dehydratase (3-hydroxydecanoyl-CoA) (EC 4.2.1.74), encoded by G_PROKKA_00006 or G_PROKKA_00945 or G_PROKKA_01171 or G_PROKKA_01944.
- NAD+ + Decanoyl CoA <-> Trans-Dec-2-enoyl-CoA + H+ + NADH in the cytosol. Acyl CoA dehydrogenase  decanoyl CoA (EC 1.1.1, 1.3.99.3), encoded by G_PROKKA_00005.
- Decanoyl-CoA (n-C10:0CoA) + FAD <-> Trans-Dec-2-enoyl-CoA + FADH2 in the cytosol. Acyl-CoA dehydrogenase (decanoyl-CoA) (EC 1.3.99.3), encoded by G_PROKKA_00005 or G_PROKKA_00764.
- (S)-3-Hydroxydecanoyl-CoA + NAD+ -> 3-Oxodecanoyl-CoA + H+ + NADH in the cytosol. 3-hydroxyacyl-CoA dehydrogenase (3-oxodecanoyl-CoA) (EC 1.1.1.35), encoded by G_PROKKA_00455 or G_PROKKA_00945 or G_PROKKA_01855 or G_PROKKA_01944.
- 3-Oxodecanoyl-CoA + CoA -> Acetyl-CoA + Octanoyl-CoA (n-C8:0CoA) in the cytosol. 3-ketoacyl-CoA thiolase (EC 2.3.1.9), encoded by G_PROKKA_00311 or G_PROKKA_00946.
- Acetyl-CoA + Decanoyl CoA <-> 3-Oxododecanoyl-CoA + CoA in the cytosol. Acetyl CoA C acyltransferase  decanoyl CoA (EC 2.3.1.16), no gene assigned.
- 3-Oxododecanoyl-CoA + CoA -> Acetyl-CoA + Decanoyl-CoA (n-C10:0CoA) in the cytosol. Acetyl-CoA C-acyltransferase (decanoyl-CoA) (r) (EC 2.3.1.9), encoded by G_PROKKA_00311 or G_PROKKA_00946 or G_PROKKA_00952 or G_PROKKA_01923.
- Acetyl-CoA + Dodecanoyl-CoA (n-C12:0CoA) <-> 3-Oxotetradecanoyl-CoA + CoA in the cytosol. Acetyl-CoA C-acyltransferase (dodecanoyl-CoA) (r) (EC 2.3.1.9), encoded by G_PROKKA_00311 or G_PROKKA_00946 or G_PROKKA_00952 or G_PROKKA_01923.
- Acetyl-CoA + Dodecanoyl CoA n C120CoA <-> 3-Oxotetradecanoyl-CoA + CoA in the cytosol. Acetyl CoA C acyltransferase  dodecanoyl CoA, no gene assigned.
- 3-Oxotetradecanoyl-CoA + H+ + NADH <-> (S)-3-Hydroxytetradecanoyl-CoA + NAD+ in the cytosol. 3-hydroxyacyl-CoA dehydrogenase (3-oxotetradecanoyl-CoA) (EC 1.1.1.35), encoded by G_PROKKA_01944.
- (S)-3-Hydroxytetradecanoyl-CoA <-> H2O + Trans-Tetradec-2-enoyl-CoA in the cytosol. 3-hydroxyacyl-CoA dehydratase (3-hydroxytetradecanoyl-CoA) (EC 4.2.1.74), encoded by G_PROKKA_00006 or G_PROKKA_00945 or G_PROKKA_01171 or G_PROKKA_01944.
- FAD + Tetradecanoyl-CoA (n-C14:0CoA) <-> FADH2 + Trans-Tetradec-2-enoyl-CoA in the cytosol. Acyl-CoA dehydrogenase (tetradecanoyl-CoA) (EC 1.3.99.3), encoded by G_PROKKA_00005 or G_PROKKA_00764.
- Tetradecenoyl-CoA (n-C14:1CoA) <-> Trans-Tetradec-2-enoyl-CoA in the cytosol. 3-cis-2-trans-enoyl-CoA isomerase (EC 5.3.3.8), encoded by G_PROKKA_00006 or G_PROKKA_01171 or G_PROKKA_01855 or G_PROKKA_01944.
- (S)-3-Hydroxytetradecanoyl-CoA + NAD+ -> 3-Oxotetradecanoyl-CoA + H+ + NADH in the cytosol. 3-hydroxyacyl-CoA dehydrogenase (3-oxotetradecanoyl-CoA) (EC 1.1.1.35), encoded by G_PROKKA_00455 or G_PROKKA_00945 or G_PROKKA_01855 or G_PROKKA_01944.
- 3-Oxotetradecanoyl-CoA + CoA -> Acetyl-CoA + Dodecanoyl-CoA (n-C12:0CoA) in the cytosol. 3-ketoacyl-CoA thiolase (EC 2.3.1.9), encoded by G_PROKKA_00311 or G_PROKKA_00946.
- Acetyl-CoA + Tetradecanoyl-CoA (n-C14:0CoA) <-> 3-Oxohexadecanoyl-CoA + CoA in the cytosol. Acetyl-CoA C-acyltransferase (tetradecanoyl-CoA) (r) (EC 2.3.1.9), encoded by G_PROKKA_00311 or G_PROKKA_00946 or G_PROKKA_00952 or G_PROKKA_01923.
- 3-Oxohexadecanoyl-CoA + H+ + NADH <-> (S)-3-Hydroxyhexadecanoyl-CoA + NAD+ in the cytosol. 3-hydroxyacyl-CoA dehydrogenase (3-oxohexadecanoyl-CoA) (EC 1.1.1.35), encoded by G_PROKKA_01944.
- (S)-3-Hydroxyhexadecanoyl-CoA <-> H2O + Trans-Hexadec-2-enoyl-CoA in the cytosol. 3-hydroxyacyl-CoA dehydratase (3-hydroxyhexadecanoyl-CoA) (EC 4.2.1.74), encoded by G_PROKKA_00006 or G_PROKKA_00945 or G_PROKKA_01171 or G_PROKKA_01944.
- FAD + Palmitoyl-CoA (n-C16:0CoA) <-> FADH2 + Trans-Hexadec-2-enoyl-CoA in the cytosol. Acyl-CoA dehydrogenase (hexadecanoyl-CoA) (EC 1.3.99.3), encoded by G_PROKKA_00005 or G_PROKKA_00764.
- Hexadecenoyl-CoA (n-C16:1CoA) <-> Trans-Hexadec-2-enoyl-CoA in the cytosol. 3-cis-2-trans-enoyl-CoA isomerase (EC 5.3.3.8), encoded by G_PROKKA_00006 or G_PROKKA_01171 or G_PROKKA_01855 or G_PROKKA_01944.
- (S)-3-Hydroxyhexadecanoyl-CoA + NAD+ -> 3-Oxohexadecanoyl-CoA + H+ + NADH in the cytosol. 3-hydroxyacyl-CoA dehydrogenase (3-oxohexadecanoyl-CoA) (EC 1.1.1.35), encoded by G_PROKKA_00455 or G_PROKKA_00945 or G_PROKKA_01855 or G_PROKKA_01944.
- 3-Oxohexadecanoyl-CoA + CoA -> Acetyl-CoA + Tetradecanoyl-CoA (n-C14:0CoA) in the cytosol. 3-ketoacyl-CoA thiolase (EC 2.3.1.9), encoded by G_PROKKA_00311 or G_PROKKA_00946.
- 3-Oxooctadecanoyl-CoA + CoA <-> Acetyl-CoA + Palmitoyl-CoA (n-C16:0CoA) in the cytosol. Acetyl-CoA acyltransferase (hexadecanoyl-CoA), (r), encoded by G_PROKKA_00311 or G_PROKKA_00946 or G_PROKKA_00952 or G_PROKKA_01923.
- Acetaldehyde + CoA + NAD+ <-> Acetyl-CoA + H+ + NADH in the cytosol. Acetaldehyde dehydrogenase (acetylating) (EC 1.2.1.10), encoded by G_PROKKA_00652.
- Acetyl-CoA + ATP + Bicarbonate -> ADP + H+ + Malonyl-CoA + Phosphate in the cytosol. Acetyl-CoA carboxylase (EC 6.4.1.2), encoded by G_PROKKA_01673 or (G_PROKKA_00103 and G_PROKKA_00104 and G_PROKKA_01250 and G_PROKKA_01673).
- Acyl carrier protein + Malonyl-CoA <-> CoA + Malonyl-[acyl-carrier protein] in the cytosol. Malonyl-CoA-ACP transacylase (EC 2.3.1.86), encoded by G_PROKKA_01693 or G_PROKKA_01695 or (G_PROKKA_01693 and G_PROKKA_01695).
- H+ + Malonyl-[acyl-carrier protein] + Octanoyl-ACP (n-C8:0ACP) -> 3-Oxodecanoyl-[acyl-carrier protein] + Acyl carrier protein + CO2 in the cytosol. 3-oxoacyl-[acyl-carrier-protein] synthase (n-C10:0) (EC 2.3.1.86), encoded by G_PROKKA_00466 or G_PROKKA_01136 or G_PROKKA_01729.
- 3-Oxodecanoyl-[acyl-carrier protein] + H+ + NADPH <-> (R)-3-Hydroxydecanoyl-[acyl-carrier protein] + NADP+ in the cytosol. 3-oxoacyl-[acyl-carrier-protein] reductase (n-C10:0) (EC 2.3.1.86), encoded by G_PROKKA_00310 or G_PROKKA_00462 or G_PROKKA_01694.
- (R)-3-Hydroxydecanoyl-[acyl-carrier protein] + CoA <-> Acyl carrier protein + (R)-Hydroxydecanoyl-CoA in the cytosol. 3 Hydroxyacyl ACPCoA Transacylase, no gene assigned.
- (R)-3-Hydroxydodecanoyl-[acyl-carrier protein] + CoA <-> Acyl carrier protein + (R)-3-Hydroxydodecanoyl-CoA in the cytosol. 3 Hydroxyacyl ACPCoA Transacylase, no gene assigned.
- (R)-3-Hydroxytetradecanoyl-[acyl-carrier protein] + CoA <-> Acyl carrier protein + (R)-3-hydroxytetradecanoyl-coa in the cytosol. 3 Hydroxyacyl ACPCoA Transacylase, no gene assigned.
- (R)-3-Hydroxyhexanoyl-[acyl-carrier protein] + CoA <-> Acyl carrier protein + (R)-Hydroxyhexanoyl-CoA in the cytosol. 3 Hydroxyacyl ACPCoA Transacylase, no gene assigned.
- (R)-3-Hydroxyoctanoyl-[acyl-carrier protein] + CoA <-> Acyl carrier protein + (R)-Hydroxyoctanoyl-CoA in the cytosol. 3 Hydroxyacyl ACPCoA Transacylase, no gene assigned.
- Acyl carrier protein + ATP + Tetradecanoate (n-C14:0) -> AMP + Myristoyl-ACP (n-C14:0ACP) + Diphosphate in the cytosol. Acyl-[acyl-carrier-protein] synthetase (n-C14:0) (EC 6.2.1.20), encoded by G_PROKKA_00352 or G_PROKKA_01693.
- H+ + Malonyl-[acyl-carrier protein] + Myristoyl-ACP (n-C14:0ACP) -> 3-Oxohexadecanoyl-[acyl-carrier protein] + Acyl carrier protein + CO2 in the cytosol. 3-oxoacyl-[acyl-carrier-protein] synthase (n-C16:0) (EC 2.3.1.86), encoded by G_PROKKA_00466 or G_PROKKA_01136 or G_PROKKA_01729.
- 3-Oxohexadecanoyl-[acyl-carrier protein] + H+ + NADPH <-> R-3-hydroxypalmitoyl-[acyl-carrier protein] + NADP+ in the cytosol. 3-oxoacyl-[acyl-carrier-protein] reductase (n-C16:0) (EC 2.3.1.86), encoded by G_PROKKA_00310 or G_PROKKA_00462 or G_PROKKA_01694.
- R-3-hydroxypalmitoyl-[acyl-carrier protein] -> H2O + Trans-Hexadec-2-enoyl-[acyl-carrier protein] in the cytosol. 3-hydroxyacyl-[acyl-carrier-protein] dehydratase (n-C16:0) (EC 4.2.1.59), encoded by G_PROKKA_00038.
- H+ + NADH + Trans-Hexadec-2-enoyl-[acyl-carrier protein] -> NAD+ + Palmitoyl-ACP (n-C16:0ACP) in the cytosol. Enoyl-[acyl-carrier-protein] reductase (NADH) (n-C16:0) (EC 1.3.1.9), encoded by G_PROKKA_00238 or G_PROKKA_00240.
- H+ + Malonyl-[acyl-carrier protein] + Palmitoyl-ACP (n-C16:0ACP) -> 3-Oxooctadecanoyl-[acyl-carrier protein] + Acyl carrier protein + CO2 in the cytosol. 3-oxoacyl-[acyl-carrier-protein] synthase (n-C18:0) (EC 2.3.1.41), encoded by G_PROKKA_00466 or G_PROKKA_01136 or G_PROKKA_01729.
- 3-Oxooctadecanoyl-[acyl-carrier protein] + H+ + NADPH <-> (R)-3-Hydroxyoctadecanoyl-[acyl-carrier protein] + NADP+ in the cytosol. 3-oxoacyl-[acyl-carrier-protein] reductase (n-C18:0) (EC 1.1.1.100), encoded by G_PROKKA_00310 or G_PROKKA_00462 or G_PROKKA_01694.
- (R)-3-Hydroxyoctadecanoyl-[acyl-carrier protein] -> H2O + Trans-octadec-2-enoyl-[acyl-carrier protein] in the cytosol. 3-hydroxyacyl-[acyl-carrier-protein] dehydratase (n-C18:0) (EC 4.2.1.61), encoded by G_PROKKA_00038.
- H+ + NADH + Trans-octadec-2-enoyl-[acyl-carrier protein] -> NAD+ + Octadecanoyl-ACP (n-C18:0ACP) in the cytosol. Enoyl-[acyl-carrier-protein] reductase (NADH) (n-C18:0) (EC 1.3.1.9), encoded by G_PROKKA_00238 or G_PROKKA_00240.
- H+ + Octadecanoyl-ACP (n-C18:0ACP) + Phosphate -> Acyl carrier protein + Octadecanoyl-phosphate (n-C18:0) in the cytosol. Acyl-(acyl carrier protein):phosphate acyltransferase (C18:0), encoded by G_PROKKA_01693.
- Acyl carrier protein + ATP + Tetradecenoate (n-C14:1) -> AMP + Diphosphate + Cis-tetradec-7-enoyl-[acyl-carrier protein] (n-C14:1) in the cytosol. Acyl-[acyl-carrier-protein] synthetase  (n-C14:1) (EC 6.2.1.20), encoded by G_PROKKA_00352 or G_PROKKA_01693.
- H+ + Malonyl-[acyl-carrier protein] + Cis-tetradec-7-enoyl-[acyl-carrier protein] (n-C14:1) -> 3-oxo-cis-palm-9-eoyl-[acyl-carrier protein] + Acyl carrier protein + CO2 in the cytosol. 3-oxoacyl-[acyl-carrier-protein] synthase (n-C16:1) (EC 2.3.1.41), encoded by G_PROKKA_00466 or G_PROKKA_01729.
- 3-oxo-cis-palm-9-eoyl-[acyl-carrier protein] + H+ + NADPH -> (R)-3-hydroxy-cis-palm-9-eoyl-[acyl-carrier protein] + NADP+ in the cytosol. 3-oxoacyl-[acyl-carrier-protein] reductase (n-C16:1) (EC 1.1.1.100), encoded by G_PROKKA_00310 or G_PROKKA_00462 or G_PROKKA_01694.
- (R)-3-hydroxy-cis-palm-9-eoyl-[acyl-carrier protein] -> H2O + Trans-3-cis-9-palmitoleoyl-[acyl-carrier protein] in the cytosol. 3-hydroxyacyl-[acyl-carrier-protein] dehydratase (n-C16:1) (EC 4.2.1.61), encoded by G_PROKKA_00038.
- H+ + NADH + Trans-3-cis-9-palmitoleoyl-[acyl-carrier protein] -> Cis-hexadec-9-enoyl-[acyl-carrier protein] (n-C16:1) + NAD+ in the cytosol. Enoyl-[acyl-carrier-protein] reductase (NADH) (n-C16:1) (EC 1.3.1.9), encoded by G_PROKKA_00238 or G_PROKKA_00240.
- H+ + Cis-hexadec-9-enoyl-[acyl-carrier protein] (n-C16:1) + Malonyl-[acyl-carrier protein] -> 3-oxo-cis-vacc-11-enoyl-[acyl-carrier protein] + Acyl carrier protein + CO2 in the cytosol. 3-oxoacyl-[acyl-carrier-protein] synthase (n-C18:1) (EC 2.3.1.179), encoded by G_PROKKA_00466 or G_PROKKA_01136 or G_PROKKA_01729.
- 3-oxo-cis-vacc-11-enoyl-[acyl-carrier protein] + H+ + NADPH -> (R)-3-hydroxy-cis-vacc-11-enoyl-[acyl-carrier protein] + NADP+ in the cytosol. 3-oxoacyl-[acyl-carrier-protein] reductase (n-C18:1) (EC 1.1.1.100), encoded by G_PROKKA_00310 or G_PROKKA_00462 or G_PROKKA_01694.
- (R)-3-hydroxy-cis-vacc-11-enoyl-[acyl-carrier protein] -> H2O + Trans-3-cis-11-vacceoyl-[acyl-carrier protein] in the cytosol. 3-hydroxyacyl-[acyl-carrier-protein] dehydratase (n-C18:1) (EC 4.2.1.61), encoded by G_PROKKA_00038.
- H+ + NADH + Trans-3-cis-11-vacceoyl-[acyl-carrier protein] -> NAD+ + Cis-octadec-11-enoyl-[acyl-carrier protein] (n-C18:1) in the cytosol. Enoyl-[acyl-carrier-protein] reductase (NADH) (n-C18:1) (EC 1.3.1.9), encoded by G_PROKKA_00238 or G_PROKKA_00240.
- H+ + Cis-octadec-11-enoyl-[acyl-carrier protein] (n-C18:1) + Phosphate -> Acyl carrier protein + Octadecanoyl-phosphate (n-C18:1) in the cytosol. Acyl-(acyl carrier protein):phosphate acyltransferase (C18:1), encoded by G_PROKKA_01693.
- Acyl carrier protein + ATP + Hexadecanoate (n-C16:0) -> AMP + Palmitoyl-ACP (n-C16:0ACP) + Diphosphate in the cytosol. Acyl-[acyl-carrier-protein] synthetase  (n-C16:0) (EC 6.2.1.20), encoded by G_PROKKA_00352 or G_PROKKA_01693.
- H+ + Palmitoyl-ACP (n-C16:0ACP) + Phosphate -> Acyl carrier protein + Hexadecanoyl-phosphate (n-C16:0) in the cytosol. Acyl-(acyl carrier protein):phosphate acyltransferase (C16:0), encoded by G_PROKKA_01693.
- Acyl carrier protein + ATP + Hexadecenoate (n-C16:1) -> AMP + Cis-hexadec-9-enoyl-[acyl-carrier protein] (n-C16:1) + Diphosphate in the cytosol. Acyl-[acyl-carrier-protein] synthetase  (n-C16:1), encoded by G_PROKKA_00352 or G_PROKKA_01693.
- H+ + Cis-hexadec-9-enoyl-[acyl-carrier protein] (n-C16:1) + Phosphate -> Acyl carrier protein + Hexadecanoyl-phosphate (n-C16:1) in the cytosol. Acyl-(acyl carrier protein):phosphate acyltransferase (C16:1), encoded by G_PROKKA_01693.
- Acyl carrier protein + ATP + Octadecenoate (n-C18:1) -> AMP + Cis-octadec-11-enoyl-[acyl-carrier protein] (n-C18:1) + Diphosphate in the cytosol. Acyl-[acyl-carrier-protein] synthetase  (n-C18:1), encoded by G_PROKKA_00352 or G_PROKKA_01693.
- 1-octadec-11-enoyl-sn-glycerol 3-phosphate + Cis-octadec-11-enoyl-[acyl-carrier protein] (n-C18:1) -> Acyl carrier protein + 1,2-dioctadec-11-enoyl-sn-glycerol 3-phosphate in the cytosol. 1-octadec-7-enoyl-sn-glycerol 3-phosphate O-acyltransferase (n-C18:1) (EC 2.3.1.51), encoded by G_PROKKA_01410.
- Acyl carrier protein + ATP + Octadecanoate (n-C18:0) -> AMP + Octadecanoyl-ACP (n-C18:0ACP) + Diphosphate in the cytosol. Acyl-[acyl-carrier-protein] synthetase  (n-C18:0) (EC 6.2.1.20), encoded by G_PROKKA_00352 or G_PROKKA_01693.
- 1-octadecanoyl-sn-glycerol 3-phosphate + Octadecanoyl-ACP (n-C18:0ACP) -> Acyl carrier protein + 1,2-dioctadecanoyl-sn-glycerol 3-phosphate in the cytosol. 1-octadecanoyl-sn-glycerol 3-phosphate O-acyltransferase (n-C18:0) (EC 2.3.1.51), encoded by G_PROKKA_01410.
- Acyl carrier protein + ATP + Dodecanoate (n-C12:0) -> AMP + Dodecanoyl-ACP (n-C12:0ACP) + Diphosphate in the cytosol. Acyl-[acyl-carrier-protein] synthetase  (n-C12:0) (EC 6.2.1.), encoded by G_PROKKA_00352 or G_PROKKA_01693.
- Dodecanoyl-ACP (n-C12:0ACP) + H+ + Malonyl-[acyl-carrier protein] -> 3-Oxotetradecanoyl-[acyl-carrier protein] + Acyl carrier protein + CO2 in the cytosol. 3-oxoacyl-[acyl-carrier-protein] synthase (n-C14:0) (EC 2.3.1.86), encoded by G_PROKKA_00466 or G_PROKKA_01136 or G_PROKKA_01729.
- 3-Oxotetradecanoyl-[acyl-carrier protein] + H+ + NADPH <-> (R)-3-Hydroxytetradecanoyl-[acyl-carrier protein] + NADP+ in the cytosol. 3-oxoacyl-[acyl-carrier-protein] reductase (n-C14:0) (EC 2.3.1.86), encoded by G_PROKKA_00310 or G_PROKKA_00462 or G_PROKKA_01694.
- (R)-3-Hydroxytetradecanoyl-[acyl-carrier protein] -> H2O + Trans-Tetradec-2-enoyl-[acyl-carrier protein] in the cytosol. 3-hydroxyacyl-[acyl-carrier-protein] dehydratase (n-C14:0) (EC 4.2.1.59), encoded by G_PROKKA_00038.
- H+ + NADH + Trans-Tetradec-2-enoyl-[acyl-carrier protein] -> Myristoyl-ACP (n-C14:0ACP) + NAD+ in the cytosol. Enoyl-[acyl-carrier-protein] reductase (NADH) (n-C14:0) (EC 2.3.1.-), encoded by G_PROKKA_00238 or G_PROKKA_00240.
- H+ + Myristoyl-ACP (n-C14:0ACP) + Phosphate -> Acyl carrier protein + Tetradecanoyl-phosphate (n-C14:0) in the cytosol. Acyl-(acyl carrier protein):phosphate acyltransferase (C14:0), encoded by G_PROKKA_01693.
- Acyl carrier protein + ATP + Decanoate (n-C10:0) -> AMP + Decanoyl-ACP (n-C10:0ACP) + Diphosphate in the cytosol. Acyl-[acyl-carrier-protein] synthetase  (n-C10:0) (EC 6.2.1.20), encoded by G_PROKKA_00352 or G_PROKKA_01693.
- Decanoyl-ACP (n-C10:0ACP) + H+ + Malonyl-[acyl-carrier protein] -> 3-Oxododecanoyl-[acyl-carrier protein] + Acyl carrier protein + CO2 in the cytosol. 3-oxoacyl-[acyl-carrier-protein] synthase (n-C12:0) (EC 2.3.1.86), encoded by G_PROKKA_00466 or G_PROKKA_01136 or G_PROKKA_01729.
- 3-Oxododecanoyl-[acyl-carrier protein] + H+ + NADPH <-> (R)-3-Hydroxydodecanoyl-[acyl-carrier protein] + NADP+ in the cytosol. 3-oxoacyl-[acyl-carrier-protein] reductase (n-C12:0) (EC 2.3.1.86), encoded by G_PROKKA_00310 or G_PROKKA_00462 or G_PROKKA_01694.
- (R)-3-Hydroxydodecanoyl-[acyl-carrier protein] -> H2O + Trans-Dodec-2-enoyl-[acyl-carrier protein] in the cytosol. 3-hydroxyacyl-[acyl-carrier-protein] dehydratase (n-C12:0) (EC 4.2.1.59), encoded by G_PROKKA_00038.
- H+ + NADH + Trans-Dodec-2-enoyl-[acyl-carrier protein] -> Dodecanoyl-ACP (n-C12:0ACP) + NAD+ in the cytosol. Enoyl-[acyl-carrier-protein] reductase (NADH) (n-C12:0) (EC 2.3.1.-), encoded by G_PROKKA_00238 or G_PROKKA_00240.
- Dodecanoyl-ACP (n-C12:0ACP) + H+ + Phosphate -> Acyl carrier protein + Dodecanoly-phosphate (n-C12:0) in the cytosol. Acyl-(acyl carrier protein):phosphate acyltransferase (C12:0), encoded by G_PROKKA_01693.
- Acyl carrier protein + ATP + Octanoate (n-C8:0) -> AMP + Octanoyl-ACP (n-C8:0ACP) + Diphosphate in the cytosol. Acyl-[acyl-carrier-protein] synthetase  (n-C8:0) (EC 6.2.1.), encoded by G_PROKKA_00352 or G_PROKKA_01693.
- H+ + Octanoyl-ACP (n-C8:0ACP) -> Acyl carrier protein + Octanoate (protein bound) in the cytosol. Lipoyl(octanoyl) transferase, encoded by G_PROKKA_00110.
- Acyl carrier protein + Acetyl-CoA <-> Acetyl-ACP + CoA in the cytosol. Acetyl-CoA ACP transacylase (EC 2.3.1.86), encoded by G_PROKKA_00466 or G_PROKKA_01693 or G_PROKKA_01729 or (G_PROKKA_00466 and G_PROKKA_01693).
- Acetyl-ACP + H+ + Malonyl-[acyl-carrier protein] -> Acyl carrier protein + Acetoacetyl-ACP + CO2 in the cytosol. Beta-ketoacyl-ACP synthase (EC 2.3.1.86), encoded by G_PROKKA_00466 or G_PROKKA_01136 or G_PROKKA_01729.